Phenobarbital
Erythrocebus patas, Comparative Toxicogenomics Database, MeSH D010634

Phenobarbital results in increased expression of mRNA:
- UGT2B15, UGT2B4, UGT2B7 (PMID 8399210)
